Reaction: 2 Reduced [2Fe-2S] ferredoxin + (5R)-albaflavenol + O2 = 2 Oxidized [2Fe-2S] ferredoxin + albaflavenone + 2 H2O
Not balanced or not checked.
Compounds:
- Reduced [2Fe-2S] ferredoxin (MNXM1096341; keggC:C22150)
- (5R)-albaflavenol (MNXM733100; chebi:51479), C15H24O, charge 0, SMILES CC1=C2[C@H](O)C[C@H](C)[C@]23CC[C@@H](C3)C1(C)C
- O2 (MNXM735438; chebi:15379), O2, charge 0, SMILES O=O
- Oxidized [2Fe-2S] ferredoxin (MNXM1096342; keggC:C22151)
- albaflavenone (MNXM732082; chebi:51460), C15H22O, charge 0, SMILES CC1=C2C(=O)C[C@H](C)[C@]23CC[C@@H](C3)C1(C)C
- H2O (WATER; mnx:WATER), H2O, charge 0, SMILES [H]O[H]

The same reaction in each source database:
- KEGG: (5R)-Albaflavenol + 2 Reduced [2Fe-2S] ferredoxin + 2 H+ + Oxygen <=> Albaflavenone + 2 Oxidized [2Fe-2S] ferredoxin + 2 H2O

Names: (5R)-albaflavenol,reduced-ferredoxin:oxygen oxidoreductase; epi-isozizaene 5-monooxygenase
EC numbers: 1.14.15.39 (epi-isozizaene 5-monooxygenase)
Source identifiers: KEGG R08854
MetaNetX MNXR191332
